RPL12 (Homo sapiens): relations recorded in PhosphoSitePlus

RPL12 has its phosphorylation controlled by CDK2 [PMID 16964243, 17081983, 17446864, 18212344, 18669648, 18691976 and 45 more].